Organism: Homo sapiens

Steps (the source gives no order):

1. Thrombin binding to GP1b:IX:V
FIIa [extracellular region] + GpIb-IX-V:Collagen type I fibril:vWF [plasma membrane] => GP1b-IX-V complex:activated thrombin (factor IIa) [plasma membrane]
Thrombin binds to the GP1b-IX-V receptor during platelet aggregation. This leads to increased PAR activation, possibly due to favourable orientation of thrombin towards the PAR extracellular domain.
Where:
  FIIa = complex of 6 Ca2+, F2(364-622), F2(315-363)
  GpIb-IX-V:Collagen type I fibril:vWF = complex of GPIb-IX-V, Collagen type I fibril:vWF
  GPIb-IX-V = complex of 2 GPIb, GP5, 2 GP9
  GPIb = complex of 2 GP1BB, GP1BA
  Collagen type I fibril:vWF = complex of VWF(23-763), Collagen type I fibril
  GP1b-IX-V complex:activated thrombin (factor IIa) = complex of FIIa, GpIb-IX-V:Collagen type I fibril:vWF
PMID: 12855811, 11084032

2. Thrombopoietin binds the thrombopoietin receptor
MPL [plasma membrane] + THPO [extracellular region] => TPO:Thrombopoietin receptor [plasma membrane]
Thrombopoietin (TPO) is a primary regulator of megakaryocytopoiesis. Binding of TPO to its receptor TPOR (c-Mpl) mediates pleiotropic effects on megakaryocyte development leading to significant increase in circulating platelet numbers. TPOR knockout mice show a marked reduction in bone marrow megakaryocytes and blood platelets. Although thrombopoietin (TPO) by itself has little or no effect on platelet aggregation, pretreatment of platelets with TPO augments the aggregation induced by various agonists such as ADP, thrombin, collagen, and adrenaline.
Where:
  TPO:Thrombopoietin receptor = complex of MPL, THPO
PMID: 8073287, 15518238, 16673285, 7492761

Members (sub-pathways included) (37): ADRA2A, ADRA2B, ADRA2C, AKT1, APBB1IP, BCAR1, CRK, CSK, F2, FGA, FGB, FGG, FN1, GP1BA, GP1BB, GP5, GP9, GRB2, ITGA2B, ITGB3, MPL, PDPK1, PTK2, PTPN1, RAP1A, RAP1B, RAPGEF3, RAPGEF4, RASGRP1, RASGRP2, SHC1, SOS1, SRC, SYK, THPO, TLN1, VWF

Name of the pathway: Platelet Aggregation (Plug Formation)
Reactome R-HSA-76009

Parent pathway: Platelet activation, signaling and aggregation
Sub-pathways:
- Integrin signaling
- Adrenaline signalling through Alpha-2 adrenergic receptor

The tethering of platelets to the site of vascular injury is the first step in the formation of a platelet thrombus. Firm adhesion of these tethered platelets, as well as the additional recruitment of others onto their surface leads to the formation of large platelet aggregates. The formation of a thrombus is strictly dependent on the formation of interplatelet bonds.
PMID: 18174460, 17585075